Operon: ychH
Species: Escherichia coli K-12 MG1655
Database: RegulonDB 14.5
Location: 1258791-1259069, forward strand
Promoter sequences: the transcription start is the capital letter

Genes in order:
1. ychH (b1205): stress-induced protein

Transcription units:
- ychH, from promoter ychHp (sigma70), start -53 from ychH, sequence agggttgtaattgtgatcacgcccgcacataacccactgggtgttgtctatactttacacAtaaggaagaggggtattccc; activated by CRP-cyclic-AMP, ppGpp. Weak evidence.
